Caption: The Notch signaling pathway depicted between two cells in the neocortical germinal zone. The ligand-expressing cell may be either a neuron or an intermediate progenitor, whereas the signal-receiving cell is inhibited from undergoing neuronal differentiation. (PS1/2) Presenilin 1 and 2, the catalytic subunits of the γ-secretase complex; (Mib1) mindbomb1; (Dtx) Deltex; (NICD) Notch intracellular domain; (MAML) Mastermind-like; (CBF1) C-promoter-binding factor 1.
Paper: Notch, Neural Stem Cells, and Brain Tumors. T.J. Pierfelice, et al. Cold Spring Harb Symp Quant Biol. ;73:367-375. PMC4510468, F2
Pathway figure: Notch signaling pathway depicted between two cells in the neocortical germinal zone
